Curated chemical-gene interactions, Comparative Toxicogenomics Database
Organism: Homo sapiens

The compound results in decreased activity of protein:
- IKBKE, TBK1 (PMID 25321315)

The compound affects the localization of mRNA mutant form:
- GPX1 (PMID 28743738)

The compound affects the localization of protein:
- UPF1 (PMID 28743738)

Interactions in context:
- the compound binds to and results in increased stability of and results in decreased secretion of FGF1 protein (PMID 16300395)
- [the compound binds to FGF1 protein] inhibits the reaction [cupric chloride results in increased oxidation of FGF1 protein] (PMID 16300395)
- the compound inhibits the reaction [FGF1 protein binds to FGF1 protein] (PMID 16300395)

Effects on cell and tissue processes:
- the compound results in increased negative regulation of nuclear-transcribed mRNA catabolic process, nonsense-mediated decay, in Respiratory Mucosa, Cell Line (PMID 28743738)
- [the compound results in increased negative regulation of nuclear-transcribed mRNA catabolic process, nonsense-mediated decay] which results in decreased degradation of CFTR mRNA mutant form, in Respiratory Mucosa, Cell Line (PMID 28743738)
- the compound results in increased translational readthrough, in Respiratory Mucosa, Cell Line (PMID 28743738)
- [the compound results in increased translational readthrough] which results in increased expression of CFTR protein mutant form, in Respiratory Mucosa, Cell Line (PMID 28743738)
- [the compound results in increased translational readthrough] which results in increased expression of GPX1 protein mutant form, in Respiratory Mucosa, Cell Line (PMID 28743738)
- the compound inhibits the reaction [Hydroxychloroquine results in decreased viral gene expression], in A549 Cells (PMID 25321315)

Compound: amlexanox (MeSH C045742)
